EC 3.1.1.71: acetylalkylglycerol acetylhydrolase (BRENDA)

Protein in Mus musculus: studied in [Blank 1990]
Natural substrates and products in Mus musculus: the enzyme may play an important role in regulating the levels of platelet-activating factor synthesized by the de novo pathway via hydrolysis of the immediate precursor of platelet-activating factor [Blank 1990]
Substrates and products in Mus musculus: 1-hexadecyl-2-acetyl-sn-glycerol -> 1-Hexadecyl-sn-glycerol + acetate [Blank 1990]; 2-acetyl-1-alkyl-sn-glycerol -> 1-Alkyl-sn-glycerol + acetate [Blank 1990]
Inhibitors (-) in Mus musculus: NaF (10 mM) [Blank 1990]
KM in Mus musculus: 0.045 mM for 1-Hexadecyl-2-acetyl-sn-glycerol [Blank 1990]
Localisation in Mus musculus: cytosol (10% of total activity) [Blank 1990]; membrane (90% of total activity) [Blank 1990]
Source tissue in Mus musculus: Ehrlich ascites carcinoma cell [Blank 1990]

Protein in Oryctolagus cuniculus: studied in [Blank 1984]
Natural substrates and products in Oryctolagus cuniculus: 2-Acetyl-1-alkyl-sn-glycerol + H2O -> ? (metabolic pathway for alkylacetylglycerols) [Blank 1984]
Substrates and products in Oryctolagus cuniculus: 2-acetyl-1-alkyl-sn-glycerol -> 1-Alkyl-sn-glycerol + acetate [Blank 1984]
Source tissue in Oryctolagus cuniculus: platelet [Blank 1984]

References:
[Blank 1984] Blank, M.L.; Lee, T.; Cress, E.A.; Malone, B.; Fitzgerald, V.; Snyder, F. Conversion of 1-alkyl-2-acetyl-sn-glycerols to platelet activating factor and related phospholipids by rabbit platelets (1984), Biochem. Biophys. Res. Commun., 124, 156-163.
[Blank 1990] Blank, M.L.; Smith, Z.L.; Cress, E.A.; Snyder, F. Characterization of the enzymatic hydrolysis of acetate from alkylacetylglycerols in the de novo pathway of PAF biosynthesis (1990), Biochim. Biophys. Acta, 1042, 153-158.